MNXR180868: lysophospholipase (18:1(9Z))

Reaction: (9Z)-octadecenoate (MNXM1364393) + sn-glycero-3-phosphoethanolamine (MNXM734941) = 1-Acyl-sn-glycero-3-phosphoethanolamine (18:1(9Z)) (MNXM145880) + H2O (WATER)
Not balanced or not checked.
Compounds:
- (9Z)-octadecenoate (MNXM1364393; chebi:30823), C18H33O2, charge -1, SMILES CCCCCCCC/C=C\CCCCCCCC(=O)[O-]
- sn-glycero-3-phosphoethanolamine (MNXM734941; chebi:143890), C5H14NO6P, charge 0, SMILES [NH3+]CCOP(=O)([O-])OC[C@H](O)CO
- 1-Acyl-sn-glycero-3-phosphoethanolamine (18:1(9Z)) (MNXM145880; biggM:1agpe1819Z)
- H2O (WATER; mnx:WATER), H2O, charge 0, SMILES [H]O[H]

The same reaction in each source database:
- ModelSEED rxn35167 (lysophospholipase (18:1(9Z)); R_LPLPS1AGPE1819Z): H2O + 1-Acyl-sn-glycero-3-phosphoethanolamine (18:1(9Z)) = H+ + Glycerophosphoethanolamine + octadecenoate (18:1(9Z))
